Comparison of simulated and measured calcium sparks in intact skeletal muscle fibers of the frog (CellML model, repository ModelEngineering/ExplorerSB)

Publication: PMID 12198091

This CellML model runs in OpenCell and COR and the units are consistent. There are no simple figures of concentration against time in the publication to compare the CellML model simulation output against.
ABSTRACT: Calcium sparks in frog intact skeletal muscle fibers were modeled as stereotypical events that arise from a constant efflux of Ca(2+) from a point source for a fixed period of time (e.g., 2.5 pA of Ca(2+) current for 4.6 ms; 18 degrees C). The model calculates the local changes in the concentrations of free Ca(2+) and of Ca(2+) bound to the major intrinsic myoplasmic Ca(2+) buffers (troponin, ATP, parvalbumin, and the SR Ca(2+) pump) and to the Ca(2+) indicator (fluo-3). A distinctive feature of the model is the inclusion of a binding reaction between fluo-3 and myoplasmic proteins, a process that strongly affects fluo-3's Ca(2+)-reaction kinetics, its apparent diffusion constant, and hence the morphology of sparks. DeltaF/F (the change in fluo-3's fluorescence divided by its resting fluorescence) was estimated from the calculated changes in fluo-3 convolved with the microscope point-spread function. To facilitate comparisons with measured sparks, noise and other sources of variability were included in a random repetitive fashion to generate a large number of simulated sparks that could be analyzed in the same way as the measured sparks. In the initial simulations, the binding of Ca(2+) to the two regulatory sites on troponin was assumed to follow identical and independent binding reactions. These simulations failed to accurately predict the falling phase of the measured sparks. A second set of simulations, which incorporated the idea of positive cooperativity in the binding of Ca(2+) to troponin, produced reasonable agreement with the measurements. Under the assumption that the single channel Ca(2+) current of a ryanodine receptor (RYR) is 0.5-2 pA, the results suggest that 1-5 active RYRs generate an average Ca(2+) spark in a frog intact muscle fiber.
The original paper reference is cited below:
Comparison of simulated and measured calcium sparks in intact skeletal muscle fibers of the frog, S.M. Baylor, S. Hollingworth and W.K. Chandler, 2002, Journal of General Physiology, 120, 349-368. PubMed ID: 12198091

Component Ca
  values: Ca = 0.05 micromolar
  d(Ca)/dtime = k1_ * CaE + k3_ * Ca2E_ + k4 * Ca2E_ - (k1 * Ca * E + k3 * Ca * CaE_ + k4_ * 2 * Ca * E)
Component E
  values: E = 240 micromolar
  d(E)/dtime = k1_ * CaE + k4 * Ca2E_ - (k1 * Ca * E + k4_ * 2 * Ca * E)
Component CaE
  values: CaE = 0.01 micromolar
  d(CaE)/dtime = k1 * Ca * E + k2_ * CaE_ - (k1_ * CaE + k2 * CaE)
Component Ca2E_
  values: Ca2E_ = 1 micromolar
  d(Ca2E_)/dtime = k3 * CaE_ * Ca + k4_ * E * 2 * Ca - (k3_ * Ca2E_ + k4 * Ca2E_)
Component CaE_
  values: CaE_ = 0.01 micromolar
  d(CaE_)/dtime = k3_ * Ca2E_ + k2 * CaE - (k2_ * CaE_ + k3 * Ca * CaE_)
Component reaction_constants
  values: k1 = 1e+14 second order rate constant, k1_ = 1000 first order rate constant, k2 = 500 first order rate constant, k2_ = 1200 first order rate constant, k3 = 1e+14 second order rate constant, k3_ = 10 first order rate constant, k4 = 20 first order rate constant, k4_ = 0 second order rate constant